Lbr (MGI:MGI:2138281)
GO-CAM causal activity model. Organism: Mus musculus.

Other statements:
- Lbr (located in membrane) [sequence orthology: PMID 10671519]
- Lbr (located in nuclear envelope (part of cerebral cortex; part of neuron)) [direct assay: PMID 20457914]
- Lbr (located in nuclear inner membrane) [author statement supported by traceable reference: PMID 11591818]
- Lbr (located in nuclear lamina) [author statement supported by traceable reference: PMID 11591818]